Drug: Diclofenac diethylamine
KEGG drug D07817
Also called: Voltaren Emulgel (TN)

## Properties
* Formula: C14H11Cl2NO2. C4H11N
* Exact mass: 368.1058
* Mol weight: 369.28

## Efficacy
* Analgesic, Anti-inflammatory, Antipyretic, COX inhibitor

## Targets
* PTGS1 (COX1)
* PTGS2 (COX2)

## Pathways of the targets
* Arachidonic acid metabolism (hsa00590)

## Metabolism
* Enzyme: CYP2C9

## Interactions
* Transporter inhibition: SLC22A8

## Class
* Anti-inflammatory
* DG01504  Nonsteroidal anti-inflammatory drug (NSAID)
* DG01906  Anti-inflammatory drug, acetic acid derivatives
* DG01898  Anti-inflammatory drug, phenylacetic acid derivative
* Metabolizing enzyme substrate
* DG01642  CYP2C9 substrate
* Transporter inhibitor
* DG02866  SLC22A8 inhibitor

## Classification
* Anatomical Therapeutic Chemical (ATC) classification > D DERMATOLOGICALS > D11 OTHER DERMATOLOGICAL PREPARATIONS > D11A OTHER DERMATOLOGICAL PREPARATIONS > D11AX Other dermatologicals > D11AX18 Diclofenac
* Anatomical Therapeutic Chemical (ATC) classification > M MUSCULO-SKELETAL SYSTEM > M01 ANTIINFLAMMATORY AND ANTIRHEUMATIC PRODUCTS > M01A ANTIINFLAMMATORY AND ANTIRHEUMATIC PRODUCTS, NON-STEROIDS > M01AB Acetic acid derivatives and related substances > M01AB05 Diclofenac
* Anatomical Therapeutic Chemical (ATC) classification > M MUSCULO-SKELETAL SYSTEM > M02 TOPICAL PRODUCTS FOR JOINT AND MUSCULAR PAIN > M02A TOPICAL PRODUCTS FOR JOINT AND MUSCULAR PAIN > M02AA Antiinflammatory preparations, non-steroids for topical use > M02AA15 Diclofenac
* Anatomical Therapeutic Chemical (ATC) classification > S SENSORY ORGANS > S01 OPHTHALMOLOGICALS > S01B ANTIINFLAMMATORY AGENTS > S01BC Antiinflammatory agents, non-steroids > S01BC03 Diclofenac
* Drug groups > Anti-inflammatory > DG01504  Nonsteroidal anti-inflammatory drug (NSAID) > DG01906  Anti-inflammatory drug, acetic acid derivatives > DG01898  Anti-inflammatory drug, phenylacetic acid derivative > DG00441  Diclofenac
* Drug groups > Metabolizing enzyme substrate > DG01642  CYP2C9 substrate > DG00441  Diclofenac
* Drug groups > Transporter inhibitor > DG02866  SLC22A8 inhibitor > DG00441  Diclofenac
* Target-based classification of drugs > Enzymes > Oxidoreductases (EC1) > Prostaglandin synthase > PTGS1 (COX1)
* Target-based classification of drugs > Enzymes > Oxidoreductases (EC1) > Prostaglandin synthase > PTGS2 (COX2)
* Drug metabolizing enzymes and transporters [br08309.html] > Drug metabolizing enzymes
* Drug metabolizing enzymes and transporters [br08309.html] > Drug transporters

## Comment
* ATC code: D11AX18 M01AB05 M02AA15 S01BC03
* Chemical structure group: DG00441
* Product (DG00441): D00903<US> D00904<JP/US> D07818<US>

## Cross-references
* CAS: 78213-16-8
* PubChem: 96024514
* LigandBox: D07817
* J-GLOBAL: J667.660J
